1-deoxy-D-xylulose 5-phosphate biosynthesis in Trichormus variabilis (strain ATCC 29413 / PCC 7937) (Anabaena variabilis)

Class: Metabolic intermediate biosynthesis

Sub-pathway: 1-deoxy-D-xylulose 5-phosphate from D-glyceraldehyde 3-phosphate and pyruvate
Step 1 of 1: 1-deoxy-D-xylulose-5-phosphate synthase, gene dxs (Ava_4532), UniProt Q3M4F6, EC 2.2.1.7
  D-glyceraldehyde 3-phosphate + pyruvate + H(+) = 1-deoxy-D-xylulose 5-phosphate + CO2 [RHEA:12605]
  Cofactors: Mg(2+), thiamine diphosphate
  Evidence for the pathway: by sequence model
